Candidate Homo sapiens genes, from OCR of the figure and alias matching: CEBPB, NLRP3, GPX3, MMP9

Caption: Summary of signaling pathways involved in adipocyte metabolic disorders caused by melatonin decline with aging and HFD in eWAT. Upward arrows indicate upregulated expression levels and downward arrows indicate downregulated expression levels
Paper: Protective Effects of Exogenous Melatonin Administration on White Fat Metabolism Disruption Induced by Aging and a High-Fat Diet in Mice. Dongying Lv, et al. Antioxidants (Basel). 2024 Dec;13(12). PMC11672923, F8
Pathway figure: Signaling pathways involved in adipocyte metabolic disorders caused by melatonin decline with aging and HFD in eWAT
